D-Glucosamine1-phosphate (cpd03671) in ModelSEED biochemistry

formula C6H13NO8P, charge -1, mass 259.0; SMILES [NH3+][C@H]1[C@@H](OP(=O)([O-])[O-])O[C@H](CO)[C@@H](O)[C@@H]1O; InChIKey YMJBYRVFGYXULK-QZABAPFNSA-M

Synonyms: 2-ammonio-2-deoxy-1-O-phosphonato-alpha-D-glucopyranose; D-Glucosamine 1-phosphate; D-glucosamine 1-phosphate; alpha-D-Glucosamine 1-phosphate; alpha-D-glucosamine 1-phosphate; alpha-D-glucosamine 1P; glucosamine-1P

KEGG C06156; MetaCyc GLUCOSAMINE-1P; ChEBI 58516; BiGG gam1p

Formed in:
- Myosin light chain + glucosamine-1,6-diphosphate <=> D-Glucosamine1-phosphate (rxn47284)
Consumed in:
- D-Glucosamine1-phosphate <=> D-Glucosamine phosphate (rxn01485, EC 5.4.2.10)
- Acetyl-CoA + D-Glucosamine1-phosphate <=> CoA + H+ + N-Acetyl-D-glucosamine1-phosphate (rxn03638, EC 2.3.1.157)
- UTP + H+ + D-Glucosamine1-phosphate <=> PPi + UDP-glucosamine (rxn10996)
- H2O + D-Glucosamine1-phosphate <=> NH3 + D-fructose-6-phosphate (rxn13141)
- GTP + H+ + D-Glucosamine1-phosphate <=> PPi + GDP-D-glucosamine (rxn22641)
- Acetyl-CoA + D-Glucosamine1-phosphate <=> CoA + H+ + N-Acetyl-alpha-D-glucosamine 1-phosphate (rxn33581, EC 2.3.1.157)